Organism: Homo sapiens
EC: 1.14.13.-; 1.14.13.157; 1.14.13.32; 1.14.13.67; 1.14.13.97

Reactions catalysed:
Acetaminophen + NAD => NAPQI + NADH

Function:
Cytochromes P450 are a group of heme-thiolate monooxygenases. In liver microsomes, this enzyme is involved in an NADPH-dependent electron transport pathway. It performs a variety of oxidation reactions (e.g. caffeine 8-oxidation, omeprazole sulphoxidation, midazolam 1'-hydroxylation and midazolam 4-hydroxylation) of structurally unrelated compounds, including steroids, fatty acids, and xenobiotics. Acts as a 1,8-cineole 2-exo-monooxygenase. The enzyme also hydroxylates etoposide.

Enzyme or complex: Cytochrome P450 3A4 (CYP3A4, UniProt P08684)